gadolinium chloride
Mus musculus, Comparative Toxicogenomics Database, MeSH C038958

Gadolinium chloride results in increased expression of mRNA:
- Ifng, Ltb, Tgfb1, Tnf, Tnfrsf1a, Tnfsf10 (PMID 15590129)

Gadolinium chloride results in decreased expression of mRNA:
- Adipoq, Fabp4, Pparg (PMID 37437671)

Interactions in context:
- gadolinium chloride inhibits the reaction [perfluorodecanoic acid results in increased expression of ABCC4 mRNA] (PMID 18757529)
- gadolinium chloride promotes the reaction [Ethanol results in decreased expression of ACACA protein] (PMID 28882574)
- gadolinium chloride inhibits the reaction [Ethanol results in increased expression of ADGRE1 protein] (PMID 28882574)
- gadolinium chloride inhibits the reaction [[Dietary Fats co-treated with bromodichloromethane] results in increased expression of CD68 mRNA] (PMID 23438451)
- gadolinium chloride inhibits the reaction [Progesterone promotes the reaction [Halothane results in increased expression of CXCL1 mRNA]] (PMID 22157104)
- gadolinium chloride inhibits the reaction [Progesterone results in increased expression of CXCL1 mRNA] (PMID 22157104)
- gadolinium chloride inhibits the reaction [[Progesterone co-treated with Halothane] results in increased expression of CXCL2 mRNA] (PMID 22157104)
- gadolinium chloride promotes the reaction [Ethanol results in decreased expression of FASN protein] (PMID 28882574)
- gadolinium chloride inhibits the reaction [Amiodarone promotes the reaction [Dexamethasone results in increased expression of GPT protein]] (PMID 25900201)
- gadolinium chloride inhibits the reaction [[Progesterone co-treated with Halothane] results in increased expression of ICAM1 mRNA] (PMID 22157104)
- gadolinium chloride inhibits the reaction [Lipopolysaccharides results in increased expression of IL6 protein] (PMID 24849676)
- gadolinium chloride inhibits the reaction [Ethanol results in increased phosphorylation of LIPE protein] (PMID 28882574)
- gadolinium chloride promotes the reaction [Ethanol results in decreased expression of SCD1 protein] (PMID 28882574)
- gadolinium chloride inhibits the reaction [lead acetate promotes the reaction [lipopolysaccharide, E coli O55-B5 results in increased expression of TNF protein]] (PMID 16581537)
- gadolinium chloride inhibits the reaction [perfluorodecanoic acid results in increased expression of TNF protein] (PMID 18757529)

Effects on cell and tissue processes:
- gadolinium chloride inhibits the reaction [Lipopolysaccharides results in increased ATP biosynthetic process], in Kupffer Cells, Cell Line (PMID 24849676)
- gadolinium chloride inhibits the reaction [Ethanol results in increased cell maturation], in Kupffer Cells (PMID 28882574)
- gadolinium chloride affects the reaction [[[1-palmitoyl-2-lysophosphatidylcholine results in increased susceptibility to Adenosine Triphosphate] which affects cellular calcium ion homeostasis] which results in increased import of Calcium], in Microglia, Cell Line, Transformed (PMID 17437542)
- gadolinium chloride affects the reaction [[Adenosine Triphosphate affects cellular calcium ion homeostasis] which results in increased import of Calcium], in Microglia, Cell Line, Transformed (PMID 17437542)
- gadolinium chloride inhibits the reaction [[1-palmitoyl-2-lysophosphatidylcholine affects cellular calcium ion homeostasis] which results in increased import of Calcium], in Microglia, Cell Line, Transformed (PMID 17437542)
- gadolinium chloride results in decreased fat cell differentiation, in 3T3-L1 Cells (PMID 37437671)
- gadolinium chloride inhibits the reaction [Ethanol results in increased lipid droplet formation], in Liver (PMID 28882574)
- gadolinium chloride results in decreased lipid droplet formation, in 3T3-L1 Cells (PMID 37437671)
- gadolinium chloride inhibits the reaction [Ethanol results in increased nitric oxide biosynthetic process], in Liver (PMID 28882574)
- gadolinium chloride inhibits the reaction [Ethanol results in increased triglyceride biosynthetic process], in Liver (PMID 28882574)
